XMP biosynthesis via salvage pathway in Bacillus cereus (strain AH820)

Class: Purine metabolism

Sub-pathway: XMP from xanthine
Step 1 of 1: Xanthine phosphoribosyltransferase, gene xpt (BCAH820_1661), UniProt B7JHT4, EC 2.4.2.22
  XMP + diphosphate = xanthine + 5-phospho-alpha-D-ribose 1-diphosphate [RHEA:10800]
  Location: Cytoplasm
  Function: Converts the preformed base xanthine, a product of nucleic acid breakdown, to xanthosine 5'-monophosphate (XMP), so it can be reused for RNA or DNA synthesis.
  Evidence for the pathway: by sequence model
